MNXR145564: Murein D,D-endopeptidase (murein3px4p) (periplasm)

Reaction: Two linked disacharide tetrapeptide and tripeptide murein units (uncrosslinked, middle of chain) = a peptidoglycan with D,D tripeptide-tetrapeptide crosslinks  (meso-diaminopimelate containing) + H2O
Not balanced or not checked.
Compounds:
- Two linked disacharide tetrapeptide and tripeptide murein units (uncrosslinked, middle of chain) (MNXM741016; biggM:murein4p3p), C71H109N13O39, charge -4, SMILES CC(=O)NC1=COC(CO)C(OC2OC(CO)C(OC3OC(CO)C(OC4OC(CO)C(O)C(O)C4NC(C)=O)C(OC(C)C(=O)NC(C)C(=O)NC(CCC(=O)[O-])C(=O)NC(CCCC([NH3+])C(=O)[O-])C(=O)[O-])C3NC(C)=O)C(O)C2NC(C)=O)C1OC(C)C(=O)NC(C)C(=O)NC(CCC(=O)[O-])C(=O)NC(CCCC([NH3+])C(=O)[O-])C(=O)NC(C)C(=O)[O-]
- a peptidoglycan with D,D tripeptide-tetrapeptide crosslinks  (meso-diaminopimelate containing) (MNXM88341; metacycM:CPD0-2273), C71H107N13O40*4, charge -4, SMILES [*]O[C@@H]1O[C@H](CO)[C@@H](O[C@@H]2O[C@H](CO)[C@@H](O[*])[C@H](O)[C@H]2NC(C)=O)[C@H](O[C@H](C)C(=O)N[C@@H](C)C(=O)N[C@H](CCC(=O)N[C@@H](CCC[C@@H](NC(=O)[C@@H](C)NC(=O)[C@H](CCC[C@@H]([NH3+])C(=O)[O-])NC(=O)CC[C@@H](NC(=O)[C@H](C)NC(=O)[C@@H](C)O[C@@H]2[C@@H](NC(C)=O)[C@H](O[*])O[C@H](CO)[C@H]2O[C@@H]2O[C@H](CO)[C@@H](O[*])[C@H](O)[C@H]2NC(C)=O)C(=O)[O-])C(=O)[O-])C(=O)[O-])C(=O)[O-])[C@H]1NC(C)=O
- H2O (WATER; mnx:WATER), H2O, charge 0, SMILES [H]O[H]

The same reaction in each source database:
- BiGG MDDEP2pp (Murein D,D-endopeptidase (murein3px4p) (periplasm)): Two linked disacharide tetrapeptide and tripeptide murein units (uncrosslinked, middle of chain) = H2O H2O + Two disacharide linked murein units, tripeptide crosslinked tetrapeptide (A2pm->D-ala) (middle of chain)
